NME2
Type: protein
Organism: Homo sapiens
Identifier: P22392
Protein name: Nucleoside diphosphate kinase B

Targets:
1. NME2 up-regulates KCNN4 by phosphorylation at His358. PMID 17157250, PMID 18796614
2. NME2 up-regulates the activity of NME2 by phosphorylation at Ser44, His118. PMID 8245015, PMID 8132589